Candidate Homo sapiens genes, from OCR of the figure and alias matching: ALAS2, TYRP1, TRIT1, UBE2H

Caption: Endogenous levels of cytokinins, gibberellin, ABA and auxins in a wild-type and gibberellin signaling mutants. Shoots of the wild type (T65) and gid1-3, gid2-1 and slr1 were harvested after growth in a greenhouse for 5 weeks. The amounts of the hormones are shown as histograms with the SD (n = 3). The y-axis is concentration as pmol g−1 FW. Hormone species and other compounds in gray were not measured, and those in black were under the quantification limit. The overall recoveries of analyzed stable isotope-labeled internal standards are presented in Supplementary Table S7. Genes involved in each metabolic process are indicated in italic blue letters surrounded by a rectangle. The details of each metabolic pathway are described by Hirano et al. (). GA44/15-OL, GA44/15-open lactone; XHT, xanthoxin; IpyA, indole-3-pyruvic acid; NHT, N-hydroxyl-tryptamine; IAN, indole-3-acetonitrile; IPT, adenosine phosphate-isopentenyltransferase; CKX, OsCKX; CPS, ent-copalyl diphosphate synthase; KS, ent-kaurene synthase; KO, ent-kaurene oxidase; KAO, ent-kaurenoic acid oxidase; EUIL, EUI-like; ZEP, OsZEP; NCED, OsNCED; AAO, OsAAO; ASA, OsASA; ASB, OsASB; TAA, OsTAA; YUCCA, OsYUCCA; NIT, OsNIT.
Paper: Highly Sensitive and High-Throughput Analysis of Plant Hormones Using MS-Probe Modification and Liquid Chromatography–Tandem Mass Spectrometry: An Application for Hormone Profiling in Oryza sativa. Mikiko Kojima, et al. Plant Cell Physiol. 2009 Jul;50(7):1201-1214. PMC2709547, F4
Pathway figure: Endogenous levels of cytokinins, gibberellin, ABA and auxins in a wild-type and gibberellin signaling mutants
